MNXR141817: beta-lactamase

Reaction: cefepime(1+) (MNXM727297) + H2O (WATER) = Substituted beta-amino acid (MNXM740674)
Not balanced or not checked.
Compounds:
- cefepime(1+) (MNXM727297; chebi:59349), C19H25N6O5S2, charge 1, SMILES CO/N=C(\C(=O)N[C@@H]1C(=O)N2C(C(=O)O)=C(C[N+]3(C)CCCC3)CS[C@H]12)C1=CSC(N)=N1
- H2O (WATER; mnx:WATER), H2O, charge 0, SMILES [H]O[H]
- Substituted beta-amino acid (MNXM740674; sabiorkM:6865)
EC numbers: 3.5.2.6 (beta-lactamase)

The same reaction in each source database:
- SABIO-RK 9950: H2O + Cefepime = Substituted beta-amino acid
